Simplified de novo sphingolipid biosynthesis pathway
Early whole-body mutant huntingtin lowering averts changes in proteins and lipids important for synapse function and white matter maintenance in the LacQ140 mouse model. Kai Shing, et al. bioRxiv. 2023 Jan 27:2023.01.26.525697. PMC9900921, F7

(a) Serine and palmitoyl CoA are condensed by serine palmitoyltransferase (SPT) to generate 3-ketosphinganine. 3-ketophinganine is reduced to dihydrosphingosine by 3-ketodihydrosphingosine reductase (KDSR). Dihydrosphingosine is acetylated by ceramide synthases (CERS) and further desaturated by ceramide desaturase (DEGS) to generate ceramide. Ceramide is the substrate for generation of other sphingolipids (sphingomyelin, galactosylceramide, glucosylceramide, sulfatide, and lactosylceramide). Abbreviations: SGMS = sphingomyelin synthase, SMase = sphingomyelinase, UGT8A = UDP galactosyltransferase 8A, GALC = galactosylceramidase. CST = galactosylceramide sulfotransferase, ARSA = arylsulfatase, GBA = glucosylceramidase, UGCG = UDP-glucose ceramide glucosyltransferase, LacCer synthase = lactosylceramide synthase. (b) Biosynthesis of non-hydroxylated sphingolipids. (c) Biosynthesis of 2-hydroxy sphingolipids. Fatty acid 2-hydroxylase (FA2H) catalyzes hydroxylation of fatty acids in the C2 position, which can be incorporated into sphingolipid precursors (i.e., dihydroceramide) in the acylation step of de novo synthesis.

Automatic matches of the figure's words to Homo sapiens gene names (unchecked): KDSR, GALC, UGCG, SI, ARSA, FA2H
Automatic matches of the figure's words to Mus musculus gene names (unchecked): Spt, Kdsr, oh, Ugt8a, Galc, Ugcg, Arsa, Fa2h
